cholesterol:NAD+ delta7-oxidoreductase
KEGG reaction R01451

Equation
Cholesterol + NAD+ <=> 7-Dehydrocholesterol + NADH + H+

Compounds
NAD+ (C00003, C21H28N7O14P2)
NADH (C00004, C21H29N7O14P2)
H+ (C00080, H)
Cholesterol (C00187, C27H46O)
7-Dehydrocholesterol (C01164, C27H44O)

Substrate-product pairs
NAD+ / NADH (RC00001)
Cholesterol / 7-Dehydrocholesterol (RC00138)

Pathways
Steroid biosynthesis (map00100)
Metabolic pathways (map01100)

Modules
Cholesterol biosynthesis, FPP => cholesterol (M00101)

Enzymes
7-dehydrocholesterol reductase (EC 1.3.1.21)

Orthologs
7-dehydrocholesterol reductase (DHCR7, K00213): human DHCR7; Arabidopsis DWF5
